A human disease entry

## Genes
SLC9A6 (solute carrier family 9 member A6)

The disease described above: Christianson syndrome
KEGG disease H01914
Category: Congenital malformation

Christianson syndrome (CS) is a rare, X-linked mental retardation syndrome, caused by mutations in SLC9A6. CS is characterized by severe intellectual disability, microcephaly, epilepsy, ataxia, and absent speech. The clinical phenotype of CS mimics Angelman syndrome and CS was initially called X-linked Angelman-like syndrome.

## Parent group
X-linked syndromic intellectual developmental disorder

## Classification
Human diseases in ICD-11 classification > 20 Developmental anomalies > LD90  Conditions with disorders of intellectual development as a relevant clinical feature

## Comment
See also H01732 Angelman syndrome (AS) and H00658 Syndromic X-linked mental retardation.

## Cross-references
ICD-11: LD90.Y
ICD-10: Q87.8
MeSH: C567484
OMIM: 300243

## References
Bosemani T et al. Christianson syndrome: spectrum of neuroimaging findings. Neuropediatrics 45:247-51 (2014) doi:10.1055/s-0033-1363091
Gilfillan GD et al. SLC9A6 mutations cause X-linked mental retardation, microcephaly, epilepsy, and ataxia, a phenotype mimicking Angelman syndrome. Am J Hum Genet 82:1003-10 (2008) doi:10.1016/j.ajhg.2008.01.013
